Organism: Mus musculus
Source: miRTarBase
Content: experimentally tested microRNA to target interactions; genes are those of the organism named

Weak evidence from HITS-CLIP, PMID 21258322 (2):
- Eif5a (eukaryotic translation initiation factor 5A)
- Gpr157 (G protein-coupled receptor 157)

Weak evidence from HITS-CLIP, PMID 23142080 (2):
- Fam78b (family with sequence similarity 78, member B)
- St6gal1 (beta galactoside alpha 2,6 sialyltransferase 1)

Weak evidence from HITS-CLIP, PMID 25083871 (3):
Dcbld2, Foxl2, Foxk2

microRNA: mmu-miR-465a-3p
